# SAM regulon

Organism: Clostridium tetani E88
Source: RegPrecise 3
Regulator type: RNA regulatory element
Size: 7 genes in 4 operons
Method: comparative genomics reconstruction; positions are relative to the first gene's start codon

Regulated operons:
- metK. Element: TCTTATCGAGAGAGG... at -187 (score 99.6). Genes: metK (CTC00321): S-adenosylmethionine synthetase (EC 2.5.1.6).
- metT. Element: ATTCTTATCAAGAGA... at -160 (score 104.9). Genes: metT (CTC02520): Methionine transporter MetT.
- metN-metP-metQ. Element: AAGCTTATTAAGAGC... at -177 (score 79.6). Genes: metN (CTC01355): Methionine ABC transporter ATP-binding protein; metP (CTC01353): Methionine ABC transporter permease protein; metQ (CTC01352): Methionine ABC transporter substrate-binding protein.
- metY-metA. Element: TATCTTATCAAGAGC... at -67 (score 105.8). Genes: metY (CTC01153): O-acetylhomoserine sulfhydrylase (EC 2.5.1.49) / O-succinylhomoserine sulfhydrylase (EC 2.5.1.48); metA (CTC01152): Homoserine O-succinyltransferase (EC 2.3.1.46).

Biological process: Methionine biosynthesis
Effector: S-adenosylmethionine
Regulator family: RF00162
Regulog: SAM - Clostridiaceae
